A compound

Properties
* Formula: C31H32N4O2
* Exact mass: 492.2525
* Mol weight: 492.61

Name of this compound: Roxburghine B
KEGG compound C09237

Cross-references
* CAS: 27932-46-3
* PubChem: 11428
* ChEBI: 8903
* KNApSAcK: C00001765
* NIKKAJI: J2.769.100E
